4-Methylcatechol
KEGG compound C06730
Also called: 3,4-Dihydroxytoluene; 1,2-Dihydroxy-4-methylbenzene; 4-Methyl-1,2-benzenediol

Properties
* Formula: C7H8O2
* Exact mass: 124.0524
* Mol weight: 124.14

Reactions
* 4-Cresol + Oxygen + NADPH + H+ <=> 4-Methylcatechol + NADP+ + H2O (R03568, EC 1.14.13.7)
* cis-1,2-Dihydroxy-4-methylcyclohexa-3,5-diene-1-carboxylate + NAD+ <=> 4-Methylcatechol + CO2 + NADH + H+ (R05292, EC 1.3.1.67)
* cis-1,2-Dihydroxy-4-methylcyclohexa-3,5-diene-1-carboxylate + NADP+ <=> 4-Methylcatechol + CO2 + NADPH + H+ (R05293, EC 1.3.1.67)
* Toluene-4-sulfonate + Oxygen + NADH + H+ <=> 4-Methylcatechol + Sulfite + NAD+ (R05294, EC 1.14.12.14, 1.14.12.-)
* 4-Methylcatechol + Oxygen <=> 2-Hydroxy-5-methyl-cis,cis-muconic semialdehyde (R05295, EC 1.13.11.2)
* 4-Methylcatechol + Oxygen <=> 3-Methyl-cis,cis-hexadienedioate (R05299, EC 1.13.11.1)
* 4-Methylsalicylate + Oxygen + NADH + H+ <=> 4-Methylcatechol + NAD+ + H2O + CO2 (R06939, EC 1.14.13.1)

Pathways
* Xylene degradation (map00622)
* Toluene degradation (map00623)
* Naphthalene degradation (map00626)
* Metabolic pathways (map01100)
* Microbial metabolism in diverse environments (map01120)
* Degradation of aromatic compounds (map01220)

Modules
* Benzoate degradation, benzoate => catechol / methylbenzoate => methylcatechol (M00551)
* Catechol meta-cleavage, catechol => acetyl-CoA / 4-methylcatechol => propanoyl-CoA (M00569)

Cross-references
* CAS: 452-86-8
* PubChem: 8952
* KNApSAcK: C00002660
* PDB-CCD: MCT[PDBj]
* NIKKAJI: J5.755J
